PMS1
Type: protein
Organism: Homo sapiens
Identifier: P54277
Protein name: PMS1 protein homolog 1

Targets:
PMS1 up-regulates the activity of DNA_repair (phenotype) (indirect). PMID 9500552
PMS1 is a component of MLH1/PMS1 (complex). PMID 10542278